# Axisothiocyanate 3
KEGG compound C17007

[Properties]
Formula: C16H25NS
Exact mass: 263.1708
Mol weight: 263.44

[Cross-references]
CAS: 59633-81-7
PubChem: 96023490
KNApSAcK: C00021647
NIKKAJI: J244.922F
